Type: small molecule
Organism: Homo sapiens

Curated causal relations that act on it:
1. PTGES2 (Prostaglandin E synthase 2) up-regulates the quantity of [this small molecule] by chemical modification.
  Evidence (PMID 10922363; in vitro): Importantly, this enzyme is capable of converting COX-1-, but not COX-2-, derived PGH2 to PGE2 efficiently.
2. PTGS1 (Prostaglandin G/H synthase 1) up-regulates the quantity of [this small molecule] by chemical modification.
  Evidence (PMID 7592599; in vitro): [14C]Arachidonate metabolism by oPGHS-1 and hPGHS-2 was examined in reactions with a series of GSP/Cox ratios (Fig. 3). The principal metabolite for both isoforms was the endoperoxide PGH2, with lesser amounts of PGF2a, PGE2, PGD2,
3. PTGS2 (Prostaglandin G/H synthase 2) up-regulates the quantity of [this small molecule] by chemical modification.
  Evidence (PMID 7592599; in vitro): [14C]Arachidonate metabolism by oPGHS-1 and hPGHS-2 was examined in reactions with a series of GSP/Cox ratios (Fig. 3). The principal metabolite for both isoforms was the endoperoxide PGH2, with lesser amounts of PGF2a, PGE2, PGD2,
4. prostaglandin E2(1-) (small molecule) up-regulates the quantity of [this small molecule] as its precursor.
  Evidence (PMID 10922363; in vitro): Importantly, this enzyme is capable of converting COX-1-, but not COX-2-, derived PGH2 to PGE2 efficiently.
5. prostaglandin G2(1-) (small molecule) up-regulates the quantity of [this small molecule] as its precursor.
  Evidence (PMID 7592599; in vitro): [14C]Arachidonate metabolism by oPGHS-1 and hPGHS-2 was examined in reactions with a series of GSP/Cox ratios (Fig. 3). The principal metabolite for both isoforms was the endoperoxide PGH2, with lesser amounts of PGF2a, PGE2, PGD2,

Regulated entity: prostaglandin H2(1-)
Identifier: CHEBI:57405